regulatory protein NosR (nosR, PA3391)

Organism: Pseudomonas aeruginosa PAO1
Location: Cytoplasmic Membrane
General function: generation of precursor metabolites and energy, denitrification pathway
Specific function: FMN binding, iron-sulfur cluster binding, DNA binding